Ortholog: secretion system chaperone SsaE
KEGG ortholog K18984
Symbol: ssaE

Functional classification
  KEGG Orthology (KO) > Not Included in Pathway or Brite > Unclassified: genetic information processing > Protein processing

References
  Miki T et al. Functional characterization of SsaE, a novel chaperone protein of the type III secretion system encoded by Salmonella pathogenicity island 2. J Bacteriol 191:6843-54 (2009) PMID:19767440
